MNXR158857: HMR 8397

Reaction: 1,2-Diacylglycerol-Ld-Pe-Pool (MNXM1089007) + (phosphoethanolaminyl-dimannosyl),(phosphoethanolaminyl)-mannosyl-glucosaminyl-acylphosphatidylinositol (H7) (MNXM5386) = phosphatidylethanolamine (MNXM115) + Phosphoethanolaminyl-trimannosyl-glucosaminyl-acylphosphatidylinositol (H6') (MNXM9024)
Not balanced or not checked.
Compounds:
- 1,2-Diacylglycerol-Ld-Pe-Pool (MNXM1089007; biggM:HC02057), C5H6O5*2, charge 0, SMILES [*]C(=O)OCC(CO)OC([*])=O
- (phosphoethanolaminyl-dimannosyl),(phosphoethanolaminyl)-mannosyl-glucosaminyl-acylphosphatidylinositol (H7) (MNXM5386; biggM:em2emgacpail_hs)
- phosphatidylethanolamine (MNXM115; chebi:16038), C7H12NO8P*2, charge 0, SMILES [*]C(=O)OCC(COP(=O)(O)OCCN)OC([*])=O
- Phosphoethanolaminyl-trimannosyl-glucosaminyl-acylphosphatidylinositol (H6') (MNXM9024; biggM:em3gacpail_hs)

The same reaction in each source database:
- BiGG HMR_8397 (HMR 8397): (phosphoethanolaminyl-dimannosyl),(phosphoethanolaminyl)-mannosyl-glucosaminyl-acylphosphatidylinositol (H7) + 1,2-Diacylglycerol-Ld-Pe-Pool = Phosphoethanolaminyl-trimannosyl-glucosaminyl-acylphosphatidylinositol (H6') + Phosphatidylethanolamine (homo sapiens)
